MNXR202553: reaction in the MetaNetX namespace

Reaction: pentan-3-one (MNXM101881) + H(+) (MNXM1) + NH4(+) (MNXM729302) + NADPH (MNXM738702) = 3-aminopentane (MNXM159524) + NADP(+) (MNXM5) + H2O (WATER)
Mass and charge balanced.

The same reaction in each source database:
- Rhea 76927: 3-aminopentane + NADP(+) + H2O = pentan-3-one + NH4(+) + NADPH + H(+)
